Gulp1 (MGI:MGI:1920407)
Organism: Mus musculus
Type: Gene Ontology causal activity model

Annotated activities:
- Gulp1 has no recorded molecular function [no data found: GO_REF:0000015]
- Gulp1 acts causally upstream of or within phagocytosis, engulfment [sequence orthology: PMID 11729193]